EC 2.4.2.1: purine-nucleoside phosphorylase (BRENDA) (part 12 of 13)
Reaction: purine deoxyribonucleoside + phosphate = purine + 2-deoxy-alpha-D-ribose 1-phosphate

Given, F.M.; Moran, F.; Johns, A.S.; Titterington, J.A.; Allison, T.M.; Crittenden, D.L.; Johnston, J.M. The structure of His-tagged Geobacillus stearothermophilus purine nucleoside phosphorylase reveals a spanner in the works (2022), Acta Crystallogr. F Struct. Biol. Commun., 78, 416-422.
Organisms: Geobacillus stearothermophilus
Protein: A0A9Y2YAG2
Natural substrates and products: purine 2'-deoxyribonucleoside + phosphate <=> purine + 2-deoxy-alpha-D-ribose 1-phosphate; purine ribonucleoside + phosphate <=> purine + alpha-D-ribose 1-phosphate
Substrates and products: 7-methylguanine + alpha-D-ribose 1-phosphate <=> 7-methylguanosine + phosphate
Inhibitors (-): acyclovir
Subunits: hexamer (trimer of dimers, X-ray crystallography)
Crystal structure: sitting drop vapor diffusion method, using 0.06 M magnesium chloride hexahydrate, 0.06 M calcium chloride dihydrate, 0.1 M Tris (base), 30% (v/v) Bicine pH 8.5, 40% (v/v) ethylene glycol, 20% (w/v) PEG 8000
Cloning: expressed as His-tagged enzyme in Escherichia coli BL21(DE3) cells
Purification: HisTrap column chromatography and Superdex gel filtration
Names used: PNPase; purine nucleoside phosphorylase

Fateev, I.V.; Sasmakov, S.A.; Abdurakhmanov, J.M.; Ziyaev, A.A.; Khasanov, S.S.; Eshboev, F.B.; Ashirov, O.N.; Frolova, V.D.; Eletskaya, B.Z.; Smirnova, O.S.; Berzina, M.Y.; Arnautova, A.O.; Abramchik, Y.A.; Kostromina, M.A.; Kayushin, A.L.; Antonov, K.V.; Paramonov, A.S.; Andronova, V.L.; Galegov, G.A.; Esipov, R.S.; Azimova, S.S.; Miroshnikov, A.I.; Konstantinova, I.D. Synthesis of substituted 1,2,4-triazole-3-thione nucleosides using E. coli purine nucleoside phosphorylase (2024), Biomolecules, 14, 745.
Organisms: Escherichia coli
Natural substrates and products: a purine ribonucleoside + phosphate -> a purine + alpha-D-ribose 1-phosphate
Substrates and products: 2'-deoxyuridine + phosphate -> uracil + 2-deoxy-alpha-D-ribose 1-phosphate; 2'-deoxyribonucleosides are synthesized an order of magnitude faster than ribonucleosides; uridine + phosphate -> uracil + alpha-D-ribose 1-phosphate
Cloning: expressed in Escherichia coli ER2566 cells
Purification: Q sepharose column chromatography
Names used: PNP; purine nucleoside phosphorylase

Chen, Y.; Li, Y.; Gao, J.; Yu, Q.; Zhang, Y.; Zhang, J. Perspectives and challenges in developing small molecules targeting purine nucleoside phosphorylase (2024), Eur. J. Med. Chem., 271, 116437.
Organisms: Bos taurus, Cellulomonas sp., Escherichia coli, Mesomycoplasma hyorhinis, Mycobacterium tuberculosis, Plasmodium falciparum, Schistosoma mansoni, Toxoplasma gondii, Homo sapiens
Protein: PNP (P55859) [Bos taurus]; PNP (P00491) [Homo sapiens]
Natural substrates and products: purine 2'-deoxyribonucleoside + phosphate -> purine + 2-deoxy-alpha-D-ribose 1-phosphate [Mesomycoplasma hyorhinis, Schistosoma mansoni, Homo sapiens, Escherichia coli, Bos taurus, Cellulomonas sp., Mycobacterium tuberculosis, Plasmodium falciparum, Toxoplasma gondii]; purine ribonucleoside + phosphate -> purine + alpha-D-ribose 1-phosphate [Mesomycoplasma hyorhinis, Schistosoma mansoni, Homo sapiens, Escherichia coli, Bos taurus, Cellulomonas sp., Mycobacterium tuberculosis, Plasmodium falciparum, Toxoplasma gondii]
Substrates and products: guanosine + phosphate -> guanine + alpha-D-ribose 1-phosphate [Mesomycoplasma hyorhinis, Schistosoma mansoni, Homo sapiens, Escherichia coli, Bos taurus, Cellulomonas sp., Mycobacterium tuberculosis, Plasmodium falciparum, Toxoplasma gondii]; inosine + phosphate -> hypoxanthine + alpha-D-ribose 1-phosphate [Mesomycoplasma hyorhinis, Schistosoma mansoni, Homo sapiens, Escherichia coli, Bos taurus, Cellulomonas sp., Mycobacterium tuberculosis, Plasmodium falciparum, Toxoplasma gondii]; the enzyme does not accept adeosine and 2-deoxyadenosine as substrates [Homo sapiens]
Inhibitors (-): (1,1-difluoro-2-[(3R,4R)-3-[(6-oxo-1,6-dihydro-9H-purin-9-yl)methyl]oxan-4-yl]ethyl)phosphonic acid [Homo sapiens]; (2-[2-[(2-amino-6-hydroxy-4,5-dihydro-9H-purin-9-yl)methyl]phenyl]-1,1,2-trifluoroethyl)phosphonic acid [Bos taurus, Homo sapiens]; (2S,3S,4R,5R)-2-(4-hydroxy-2-imino-2,5-dihydro-1H-pyrrolo[3,2-d]pyrimidin-7-yl)-5-(hydroxymethyl)pyrrolidine-3,4-diol [Homo sapiens, Plasmodium falciparum]; (3S)-3-(2-amino-4-oxo-4,4a,5,7a-tetrahydro-3H-pyrrolo[3,2-d]pyrimidin-7-yl)-3-(3-chlorophenyl)propanoic acid [Bos taurus]; (5Z)-5-[(3-bromophenyl)methylidene]-4-sulfanylidene-1,3-thiazolidin-2-one [Schistosoma mansoni]; (5Z)-5-[(4-hydroxyphenyl)methylidene]-4-sulfanylidene-1,3-thiazolidin-2-one [Schistosoma mansoni]; (difluoro[2-[2-(6-oxo-1,4,5,6-tetrahydro-9H-purin-9-yl)ethyl]cyclopropyl]methyl)phosphonic acid [Cellulomonas sp.]; 1-pentofuranosyl-1H-1,2,4-triazole-3-carboximidamide [Homo sapiens]; 2,5-anhydro-1-deoxy-5-(2,6-diamino-4-oxo-4,7-dihydro-3H-pyrrolo[3,2-d]pyrimidin-7-yl)-1-iodo-D-arabinitol [Homo sapiens]; 2,5-anhydro-5-(4-oxo-4,7-dihydro-3H-pyrrolo[3,2-d]pyrimidin-7-yl)-D-arabinitol [Homo sapiens]; 2,8-diamino-3-benzyl-3,9-dihydro-6H-purin-6-one [Homo sapiens]; 2,8-diamino-9-(thiophen-2-ylmethyl)-1,9-dihydro-6H-purin-6-one [Homo sapiens]; 2,8-diamino-9-[(2-hydroxyethoxy)methyl]-3,9-dihydro-6H-purin-6-one [Homo sapiens]; 2-amino-3-benzyl-3,9-dihydro-6H-purin-6-one [Homo sapiens]; 2-amino-7-(cyclohexylmethyl)-3,4a,5,7a-tetrahydro-4H-pyrrolo[3,2-d]pyrimidin-4-one [Bos taurus]; 2-amino-7-cyclohexyl-3,4a,5,7a-tetrahydro-4H-pyrrolo[3,2-d]pyrimidin-4-one [Bos taurus]; 2-amino-7-[(1,2-dithian-3-yl)methyl]-3,4a,5,7a-tetrahydro-4H-pyrrolo[3,2-d]pyrimidin-4-one [Bos taurus]; 2-amino-7-[[(1,3-dihydroxypropan-2-yl)amino]methyl]-3,5-dihydro-4H-pyrrolo[3,2-d]pyrimidin-4-one [Homo sapiens]; 2-bromo-9-(2-deoxypentofuranosyl)-5,9-dihydro-4H-purin-6-amine [Escherichia coli]; 3,5-bis-O-(4-chlorophenyl)-2-deoxy-1-O-phosphono-beta-D-glycero-pentofuranose [Homo sapiens, Mesomycoplasma hyorhinis, Plasmodium falciparum, Toxoplasma gondii]; 3-(1H-pyrrol-3-yl)pyridin-4-amine [Homo sapiens]; 3-(2-amino-4-oxo-4,4a,5,7a-tetrahydro-3H-pyrrolo[3,2-d]pyrimidin-7-yl)-3-(3-chlorophenyl)propanenitrile [Bos taurus]; 3-(2-amino-4-oxo-4,4a,5,7a-tetrahydro-3H-pyrrolo[3,2-d]pyrimidin-7-yl)-3-cyclohexylpropanenitrile [Bos taurus]; 3-[2-(pyrrolidin-1-yl)ethyl]-1,3-diazinane-2,4-dione [Plasmodium falciparum]; 4-chloro-7-(2-deoxypentofuranosyl)-7,7a-dihydro-4aH-pyrrolo[2,3-d]pyrimidin-2-amine [Escherichia coli]; 4-chloro-7-(2-deoxypentofuranosyl)-7,7a-dihydro-4aH-pyrrolo[2,3-d]pyrimidine [Escherichia coli]; 5-(2-amino-4-oxo-4,7-dihydro-3H-pyrrolo[3,2-d]pyrimidin-7-yl)-2,5-anhydro-D-arabinitol [Homo sapiens]; 6-(benzyloxy)-2-chloro-9-(2-deoxypentofuranosyl)-5,9-dihydro-4H-purine [Escherichia coli]; 6-amino-5-bromopyrimidine-2,4(1H,3H)-dione [Schistosoma mansoni]; 7-[(2S,3S,4R,5R)-3,4-dihydroxy-5-(hydroxymethyl)pyrrolidin-2-yl]-1,5-dihydropyrrolo[3,2-d]pyrimidin-4-one [Homo sapiens, Plasmodium falciparum]; 7-[[(1,3-dihydroxypropan-2-yl)amino]methyl]-3,5-dihydro-4H-pyrrolo[3,2-d]pyrimidin-4-one (SerMe-immucillin-G) [Homo sapiens]; 7-[[(2R,3R,4S)-3-fluoro-4-hydroxy-2-(hydroxymethyl)pyrrolidin-1-yl]methyl]-3,5-dihydro-4H-pyrrolo[3,2-d]pyrimidin-4-one [Homo sapiens, Plasmodium falciparum]; 7-[[2-(hydroxymethyl)azetidin-1-yl]methyl]-3,5-dihydro-4H-pyrrolo[3,2-d]pyrimidin-4-one [Bos taurus, Homo sapiens]; 7-[[3,3-bis(hydroxymethyl)azetidin-1-yl]methyl]-3,5-dihydro-4H-pyrrolo[3,2-d]pyrimidin-4-one [Bos taurus, Homo sapiens, Plasmodium falciparum]; 8-amino-3-benzyl-3,9-dihydro-6H-purin-6-one [Homo sapiens]; 8-aminoguanine [Homo sapiens]; 8-aminoguanosine [Homo sapiens]; aciclovir [Homo sapiens]; BCX-1777 [Homo sapiens]; BCX-34 [Homo sapiens]; BCX-4208 [Homo sapiens]; DADMe-immucillin-G [Homo sapiens]; DADMe-immucillin-H [Homo sapiens]; DATMe-ImmG (DATMe-immucillin-G) [Homo sapiens]; DATMe-ImmH (DATMe-immucillin-H) [Homo sapiens]; DATMe-immucillin-H [Homo sapiens]
Inhibitors (-): DFPP-G [Bos taurus, Homo sapiens]; disodium ([2-[(4-oxo-4,4a,5,7a-tetrahydro-3H-pyrrolo[3,2-d]pyrimidin-7-yl)sulfanyl]phenoxy]methyl)phosphonate [Mycobacterium tuberculosis]; disodium ([2-[(4-oxo-4,5-dihydro-3H-pyrrolo[3,2-d]pyrimidin-7-yl)sulfanyl]phenoxy]methyl)phosphonate [Homo sapiens]; disodium [(E)-2-[4-methoxy-2-[(4-oxo-4,4a,5,7a-tetrahydro-3H-pyrrolo[3,2-d]pyrimidin-7-yl)sulfanyl]phenyl]ethenyl]phosphonate [Mycobacterium tuberculosis]; disodium [(E)-2-[4-methoxy-2-[(4-oxo-4,5-dihydro-3H-pyrrolo[3,2-d]pyrimidin-7-yl)sulfanyl]phenyl]ethenyl]phosphonate [Homo sapiens]; disodium [(E)-2-[5-bromo-2-[(4-oxo-4,5-dihydro-3H-pyrrolo[3,2-d]pyrimidin-7-yl)sulfanyl]phenyl]ethenyl]phosphonate [Homo sapiens, Mycobacterium tuberculosis]; ethyl 2-[2-(6-methyl-4-oxo-3-phenyl-2-sulfanylidene-3,4-dihydroquinazolin-1(2H)-yl)acetamido]benzoate [Homo sapiens]; formycin B [Homo sapiens]; forodesine [Homo sapiens]; immucillin-G [Homo sapiens, Plasmodium falciparum]; N-benzyl-2-chloro-9-(2-deoxypentofuranosyl)-5,9-dihydro-4H-purin-6-amine [Escherichia coli]; peldesine [Homo sapiens]; SerMe-immucillin-H [Homo sapiens]; ulodesine [Homo sapiens, Plasmodium falciparum]; [(Z)-2-[2-[(2-amino-6-hydroxy-9H-purin-9-yl)methyl]phenyl]-1-fluoroethenyl]phosphonic acid [Bos taurus, Homo sapiens]; [([3-[(2-amino-6-oxo-1,6-dihydro-9H-purin-9-yl)methyl]phenyl]methoxy)methyl]phosphonic acid [Homo sapiens]; [([[5-(2,8-diamino-6-oxo-3,6-dihydro-9H-purin-9-yl)pentyl](hydroxy)phosphanyl]oxy)methyl]phosphonic acid [Homo sapiens]; [5-(2-amino-4-oxo-4,5-dihydro-3H-pyrrolo[3,2-d]pyrimidin-7-yl)-1,1-difluoropentyl]phosphonic acid [Bos taurus]; [5-(2-amino-4-oxo-4,5-dihydro-3H-pyrrolo[3,2-d]pyrimidin-7-yl)-1,1-difluoropentyl]phosphonic acid (DFPP-DG) [Homo sapiens]; [5-(2-amino-6-hydroxy-9H-purin-9-yl)-1,1-difluoropentyl]phosphonic acid (DFPP-DG) [Bos taurus]; [5-(2-amino-6-hydroxy-9H-purin-9-yl)-1,1-difluoropentyl]phosphonic acid [Escherichia coli, Homo sapiens]; [5-(2-amino-6-oxo-1,4,5,6-tetrahydro-9H-purin-9-yl)-1,1-difluoro-4-methylpentyl]phosphonic acid [Cellulomonas sp.]; [6-(2-amino-4-oxo-4,5-dihydro-3H-pyrrolo[3,2-d]pyrimidin-7-yl)-1,1-difluorohexyl]phosphonic acid (homo-DFPP-DG) [Homo sapiens]; [[([3-[(2-amino-6-oxo-1,6-dihydro-9H-purin-9-yl)methyl]phenyl]methyl)sulfanyl]methyl]phosphonic acid [Homo sapiens]
Ki: 0.0000000021 mM for SerMe-immucillin-H (pH and temperature not specified in the publication) [Homo sapiens]; 0.0000000021 mM for 2-amino-7-[[(1,3-dihydroxypropan-2-yl)amino]methyl]-3,5-dihydro-4H-pyrrolo[3,2-d]pyrimidin-4-one (pH and temperature not specified in the publication) [Homo sapiens]; 0.0000000034 mM for DATMe-ImmG (pH and temperature not specified in the publication) [Homo sapiens]; 0.0000000052 mM for 7-[[(1,3-dihydroxypropan-2-yl)amino]methyl]-3,5-dihydro-4H-pyrrolo[3,2-d]pyrimidin-4-one (pH and temperature not specified in the publication) [Homo sapiens]; 0.000000007 mM for DADMe-immucillin-G (pH and temperature not specified in the publication) [Homo sapiens]; 0.000000007 mM for immucillin-G (pH and temperature not specified in the publication) [Homo sapiens]; 0.0000000086 mM for DATMe-ImmH (pH and temperature not specified in the publication) [Homo sapiens]; 0.000000016 mM for DADMe-immucillin-H (pH and temperature not specified in the publication) [Homo sapiens]; 0.000000016 mM for ulodesine (pH and temperature not specified in the publication) [Homo sapiens]; 0.000000042 mM for immucillin-G (pH and temperature not specified in the publication) [Homo sapiens]; 0.000000042 mM for (2S,3S,4R,5R)-2-(4-hydroxy-2-imino-2,5-dihydro-1H-pyrrolo[3,2-d]pyrimidin-7-yl)-5-(hydroxymethyl)pyrrolidine-3,4-diol (pH and temperature not specified in the publication) [Homo sapiens]; 0.000000056 mM for 7-[(2S,3S,4R,5R)-3,4-dihydroxy-5-(hydroxymethyl)pyrrolidin-2-yl]-1,5-dihydropyrrolo[3,2-d]pyrimidin-4-one (pH and temperature not specified in the publication) [Homo sapiens]; 0.000000089 mM for immucillin-G (pH and temperature not specified in the publication) [Plasmodium falciparum]; 0.000000229 mM for 7-[[3,3-bis(hydroxymethyl)azetidin-1-yl]methyl]-3,5-dihydro-4H-pyrrolo[3,2-d]pyrimidin-4-one (pH and temperature not specified in the publication) [Homo sapiens]; 0.00000033 mM for 7-[[(2R,3R,4S)-3-fluoro-4-hydroxy-2-(hydroxymethyl)pyrrolidin-1-yl]methyl]-3,5-dihydro-4H-pyrrolo[3,2-d]pyrimidin-4-one (pH and temperature not specified in the publication) [Homo sapiens]; 0.0000005 mM for ulodesine (pH and temperature not specified in the publication) [Plasmodium falciparum]; 0.0000006 mM for (2-[2-[(2-amino-6-hydroxy-4,5-dihydro-9H-purin-9-yl)methyl]phenyl]-1,1,2-trifluoroethyl)phosphonic acid (pH and temperature not specified in the publication) [Bos taurus]; 0.000000665 mM for 7-[[3,3-bis(hydroxymethyl)azetidin-1-yl]methyl]-3,5-dihydro-4H-pyrrolo[3,2-d]pyrimidin-4-one (pH and temperature not specified in the publication) [Bos taurus]; 0.0000008 mM for [(Z)-2-[2-[(2-amino-6-hydroxy-9H-purin-9-yl)methyl]phenyl]-1-fluoroethenyl]phosphonic acid (pH and temperature not specified in the publication) [Bos taurus]; 0.00000086 mM for 7-[(2S,3S,4R,5R)-3,4-dihydroxy-5-(hydroxymethyl)pyrrolidin-2-yl]-1,5-dihydropyrrolo[3,2-d]pyrimidin-4-one (pH and temperature not specified in the publication) [Plasmodium falciparum]; 0.0000009 mM for (2S,3S,4R,5R)-2-(4-hydroxy-2-imino-2,5-dihydro-1H-pyrrolo[3,2-d]pyrimidin-7-yl)-5-(hydroxymethyl)pyrrolidine-3,4-diol (pH and temperature not specified in the publication) [Plasmodium falciparum]; 0.0000011 mM for [[([3-[(2-amino-6-oxo-1,6-dihydro-9H-purin-9-yl)methyl]phenyl]methyl)sulfanyl]methyl]phosphonic acid (pH and temperature not specified in the publication) [Homo sapiens]; 0.0000013 mM for (2-[2-[(2-amino-6-hydroxy-4,5-dihydro-9H-purin-9-yl)methyl]phenyl]-1,1,2-trifluoroethyl)phosphonic acid (pH and temperature not specified in the publication) [Homo sapiens]; 0.0000018 mM for [(Z)-2-[2-[(2-amino-6-hydroxy-9H-purin-9-yl)methyl]phenyl]-1-fluoroethenyl]phosphonic acid (pH and temperature not specified in the publication) [Homo sapiens]; 0.0000018 mM for 7-[[2-(hydroxymethyl)azetidin-1-yl]methyl]-3,5-dihydro-4H-pyrrolo[3,2-d]pyrimidin-4-one (pH and temperature not specified in the publication) [Homo sapiens, Bos taurus]; 0.0000031 mM for [([[5-(2,8-diamino-6-oxo-3,6-dihydro-9H-purin-9-yl)pentyl](hydroxy)phosphanyl]oxy)methyl]phosphonic acid (pH and temperature not specified in the publication) [Homo sapiens]
Ki: 0.0000058 mM for [([3-[(2-amino-6-oxo-1,6-dihydro-9H-purin-9-yl)methyl]phenyl]methoxy)methyl]phosphonic acid (pH and temperature not specified in the publication) [Homo sapiens]; 0.0000059 mM for (3S)-3-(2-amino-4-oxo-4,4a,5,7a-tetrahydro-3H-pyrrolo[3,2-d]pyrimidin-7-yl)-3-(3-chlorophenyl)propanoic acid (pH and temperature not specified in the publication) [Bos taurus]; 0.0000087 mM for 2,8-diamino-9-[(2-hydroxyethoxy)methyl]-3,9-dihydro-6H-purin-6-one (pH and temperature not specified in the publication) [Homo sapiens]; 0.0000088 mM for (difluoro[2-[2-(6-oxo-1,4,5,6-tetrahydro-9H-purin-9-yl)ethyl]cyclopropyl]methyl)phosphonic acid (pH and temperature not specified in the publication) [Cellulomonas sp.]; 0.000011 mM for 3-(2-amino-4-oxo-4,4a,5,7a-tetrahydro-3H-pyrrolo[3,2-d]pyrimidin-7-yl)-3-(3-chlorophenyl)propanenitrile (pH and temperature not specified in the publication) [Bos taurus]; 0.000015 mM for [5-(2-amino-6-hydroxy-9H-purin-9-yl)-1,1-difluoropentyl]phosphonic acid (pH and temperature not specified in the publication) [Escherichia coli]; 0.000016 mM for [5-(2-amino-6-hydroxy-9H-purin-9-yl)-1,1-difluoropentyl]phosphonic acid (pH and temperature not specified in the publication) [Bos taurus]; 0.000018 mM for [5-(2-amino-6-hydroxy-9H-purin-9-yl)-1,1-difluoropentyl]phosphonic acid (pH and temperature not specified in the publication) [Homo sapiens]; 0.000018 mM for 2-amino-7-[(1,2-dithian-3-yl)methyl]-3,4a,5,7a-tetrahydro-4H-pyrrolo[3,2-d]pyrimidin-4-one (pH and temperature not specified in the publication) [Bos taurus]; 0.000019 mM for 7-[[(2R,3R,4S)-3-fluoro-4-hydroxy-2-(hydroxymethyl)pyrrolidin-1-yl]methyl]-3,5-dihydro-4H-pyrrolo[3,2-d]pyrimidin-4-one (pH and temperature not specified in the publication) [Plasmodium falciparum]; 0.000023 mM for 3-(2-amino-4-oxo-4,4a,5,7a-tetrahydro-3H-pyrrolo[3,2-d]pyrimidin-7-yl)-3-cyclohexylpropanenitrile (pH and temperature not specified in the publication) [Bos taurus]; 0.000047 mM for 2-amino-7-(cyclohexylmethyl)-3,4a,5,7a-tetrahydro-4H-pyrrolo[3,2-d]pyrimidin-4-one (pH and temperature not specified in the publication) [Bos taurus]; 0.000067 mM for 2,8-diamino-9-(thiophen-2-ylmethyl)-1,9-dihydro-6H-purin-6-one (pH and temperature not specified in the publication) [Homo sapiens]; 0.00016 mM for (3S)-3-(2-amino-4-oxo-4,4a,5,7a-tetrahydro-3H-pyrrolo[3,2-d]pyrimidin-7-yl)-3-(3-chlorophenyl)propanoic acid (pH and temperature not specified in the publication) [Bos taurus]; 0.00018 mM for 2,5-anhydro-1-deoxy-5-(2,6-diamino-4-oxo-4,7-dihydro-3H-pyrrolo[3,2-d]pyrimidin-7-yl)-1-iodo-D-arabinitol (pH and temperature not specified in the publication) [Homo sapiens]; 0.000191 mM for 3,5-bis-O-(4-chlorophenyl)-2-deoxy-1-O-phosphono-beta-D-glycero-pentofuranose (pH and temperature not specified in the publication) [Plasmodium falciparum]; 0.0002 mM for 8-aminoguanine (pH and temperature not specified in the publication) [Homo sapiens]; 0.000229 mM for 7-[[3,3-bis(hydroxymethyl)azetidin-1-yl]methyl]-3,5-dihydro-4H-pyrrolo[3,2-d]pyrimidin-4-one (pH and temperature not specified in the publication) [Plasmodium falciparum]; 0.00052 mM for 6-(benzyloxy)-2-chloro-9-(2-deoxypentofuranosyl)-5,9-dihydro-4H-purine (pH and temperature not specified in the publication) [Escherichia coli]; 0.0013 mM for 2-amino-7-cyclohexyl-3,4a,5,7a-tetrahydro-4H-pyrrolo[3,2-d]pyrimidin-4-one (pH and temperature not specified in the publication) [Bos taurus]; 0.0019 mM for N-benzyl-2-chloro-9-(2-deoxypentofuranosyl)-5,9-dihydro-4H-purin-6-amine (pH and temperature not specified in the publication) [Escherichia coli]; 0.002 mM for 2,5-anhydro-5-(4-oxo-4,7-dihydro-3H-pyrrolo[3,2-d]pyrimidin-7-yl)-D-arabinitol (pH and temperature not specified in the publication) [Homo sapiens]; 0.0023 mM for 4-chloro-7-(2-deoxypentofuranosyl)-7,7a-dihydro-4aH-pyrrolo[2,3-d]pyrimidin-2-amine (pH and temperature not specified in the publication) [Escherichia coli]; 0.0024 mM for 4-chloro-7-(2-deoxypentofuranosyl)-7,7a-dihydro-4aH-pyrrolo[2,3-d]pyrimidine (pH and temperature not specified in the publication) [Escherichia coli]
Ki: 0.0029 mM for 5-(2-amino-4-oxo-4,7-dihydro-3H-pyrrolo[3,2-d]pyrimidin-7-yl)-2,5-anhydro-D-arabinitol (pH and temperature not specified in the publication) [Homo sapiens]; 0.005 mM for 1-pentofuranosyl-1H-1,2,4-triazole-3-carboximidamide (pH and temperature not specified in the publication) [Homo sapiens]; 0.005 mM for 2,8-diamino-3-benzyl-3,9-dihydro-6H-purin-6-one (pH and temperature not specified in the publication) [Homo sapiens]; 0.006 mM for 3-[2-(pyrrolidin-1-yl)ethyl]-1,3-diazinane-2,4-dione (pH and temperature not specified in the publication) [Plasmodium falciparum]; 0.0063 mM for 2-bromo-9-(2-deoxypentofuranosyl)-5,9-dihydro-4H-purin-6-amine (pH and temperature not specified in the publication) [Escherichia coli]; 0.0086 mM for DATMe-immucillin-H (pH and temperature not specified in the publication) [Homo sapiens]; 0.0114 mM for 2-amino-3-benzyl-3,9-dihydro-6H-purin-6-one (pH and temperature not specified in the publication) [Homo sapiens]; 0.017 mM for 8-aminoguanosine (pH and temperature not specified in the publication) [Homo sapiens]; 0.0426 mM for 8-amino-3-benzyl-3,9-dihydro-6H-purin-6-one (pH and temperature not specified in the publication) [Homo sapiens]; 0.1 mM for formycin B (pH and temperature not specified in the publication) [Homo sapiens]; 0.1 mM for aciclovir (pH and temperature not specified in the publication) [Homo sapiens]; 0.27 mM for 3,5-bis-O-(4-chlorophenyl)-2-deoxy-1-O-phosphono-beta-D-glycero-pentofuranose (pH and temperature not specified in the publication) [Toxoplasma gondii]
IC50: 0.0000087 mM for (1,1-difluoro-2-[(3R,4R)-3-[(6-oxo-1,6-dihydro-9H-purin-9-yl)methyl]oxan-4-yl]ethyl)phosphonic acid (IC50 in the presence of 1 mM phosphate, pH and temperature not specified in the publication) [Homo sapiens]; 0.0000095 mM for [6-(2-amino-4-oxo-4,5-dihydro-3H-pyrrolo[3,2-d]pyrimidin-7-yl)-1,1-difluorohexyl]phosphonic acid (pH and temperature not specified in the publication) [Homo sapiens]; 0.0000102 mM for [5-(2-amino-4-oxo-4,5-dihydro-3H-pyrrolo[3,2-d]pyrimidin-7-yl)-1,1-difluoropentyl]phosphonic acid (pH and temperature not specified in the publication) [Bos taurus]; 0.0000187 mM for DFPP-G (pH and temperature not specified in the publication) [Bos taurus]; 0.0000202 mM for DFPP-G (pH and temperature not specified in the publication) [Homo sapiens]; 0.0000204 mM for [5-(2-amino-4-oxo-4,5-dihydro-3H-pyrrolo[3,2-d]pyrimidin-7-yl)-1,1-difluoropentyl]phosphonic acid (pH and temperature not specified in the publication) [Homo sapiens]; 0.000022 mM for disodium ([2-[(4-oxo-4,5-dihydro-3H-pyrrolo[3,2-d]pyrimidin-7-yl)sulfanyl]phenoxy]methyl)phosphonate (pH and temperature not specified in the publication) [Homo sapiens]; 0.00003 mM for BCX-34 (pH and temperature not specified in the publication) [Homo sapiens]; 0.00003 mM for disodium [(E)-2-[5-bromo-2-[(4-oxo-4,5-dihydro-3H-pyrrolo[3,2-d]pyrimidin-7-yl)sulfanyl]phenyl]ethenyl]phosphonate (pH and temperature not specified in the publication) [Mycobacterium tuberculosis]; 0.000031 mM for disodium ([2-[(4-oxo-4,4a,5,7a-tetrahydro-3H-pyrrolo[3,2-d]pyrimidin-7-yl)sulfanyl]phenoxy]methyl)phosphonate (pH and temperature not specified in the publication) [Mycobacterium tuberculosis]; 0.000036 mM for disodium [(E)-2-[4-methoxy-2-[(4-oxo-4,4a,5,7a-tetrahydro-3H-pyrrolo[3,2-d]pyrimidin-7-yl)sulfanyl]phenyl]ethenyl]phosphonate (pH and temperature not specified in the publication) [Mycobacterium tuberculosis]; 0.000038 mM for (1,1-difluoro-2-[(3R,4R)-3-[(6-oxo-1,6-dihydro-9H-purin-9-yl)methyl]oxan-4-yl]ethyl)phosphonic acid (IC50 in the presence of 100 mM phosphate, pH and temperature not specified in the publication) [Homo sapiens]; 0.00006 mM for [(Z)-2-[2-[(2-amino-6-hydroxy-9H-purin-9-yl)methyl]phenyl]-1-fluoroethenyl]phosphonic acid (pH and temperature not specified in the publication) [Bos taurus]; 0.000081 mM for disodium [(E)-2-[5-bromo-2-[(4-oxo-4,5-dihydro-3H-pyrrolo[3,2-d]pyrimidin-7-yl)sulfanyl]phenyl]ethenyl]phosphonate (pH and temperature not specified in the publication) [Homo sapiens]; 0.0001 mM for (2-[2-[(2-amino-6-hydroxy-4,5-dihydro-9H-purin-9-yl)methyl]phenyl]-1,1,2-trifluoroethyl)phosphonic acid (pH and temperature not specified in the publication) [Bos taurus]; 0.000134 mM for disodium [(E)-2-[4-methoxy-2-[(4-oxo-4,5-dihydro-3H-pyrrolo[3,2-d]pyrimidin-7-yl)sulfanyl]phenyl]ethenyl]phosphonate (pH and temperature not specified in the publication) [Homo sapiens]; 0.000159 mM for ethyl 2-[2-(6-methyl-4-oxo-3-phenyl-2-sulfanylidene-3,4-dihydroquinazolin-1(2H)-yl)acetamido]benzoate (pH and temperature not specified in the publication) [Homo sapiens]; 0.00036 mM for [5-(2-amino-6-oxo-1,4,5,6-tetrahydro-9H-purin-9-yl)-1,1-difluoro-4-methylpentyl]phosphonic acid (pH and temperature not specified in the publication) [Cellulomonas sp.]; 0.000372 mM for 3,5-bis-O-(4-chlorophenyl)-2-deoxy-1-O-phosphono-beta-D-glycero-pentofuranose (pH and temperature not specified in the publication) [Homo sapiens]; 0.0013 mM for 6-amino-5-bromopyrimidine-2,4(1H,3H)-dione (pH and temperature not specified in the publication) [Schistosoma mansoni]; 0.012 mM for (5Z)-5-[(3-bromophenyl)methylidene]-4-sulfanylidene-1,3-thiazolidin-2-one (pH and temperature not specified in the publication) [Schistosoma mansoni]; 0.018 mM for (5Z)-5-[(4-hydroxyphenyl)methylidene]-4-sulfanylidene-1,3-thiazolidin-2-one (pH and temperature not specified in the publication) [Schistosoma mansoni]; 0.27 mM for 3,5-bis-O-(4-chlorophenyl)-2-deoxy-1-O-phosphono-beta-D-glycero-pentofuranose (pH and temperature not specified in the publication) [Mesomycoplasma hyorhinis]
IC50: 0.7 mM for 3-(1H-pyrrol-3-yl)pyridin-4-amine (pH and temperature not specified in the publication) [Homo sapiens]
Function: malfunction (enzyme inhibition produces specific toxicity and induces apoptosis in T-lymphocytes through the accumulation of 2'-deoxyguanosine. Deficiency of the enzyme activity exhibits severe T cell immunodeficiency while maintaining normal or exaggerated B cell function. Enzyme inhibition prevents parasite to recycle purine from the host, thereby leading the death of the parasite) [Homo sapiens]; physiological function (the enzyme plays an essential role in the development, function, and disease progression of the immune system. The enzyme is involved in the development, progression of urinary system diseases. In gingival tissue with periodontal disease, the enzyme regulates the levels of receptor activator of nuclear factor kappab ligand which induces differentiation and activation of osteoclasts and consequently results in bone resorption) [Homo sapiens]
Localisation: cytosol [Homo sapiens, Escherichia coli]
Source tissue: erythrocyte [Homo sapiens]
Subunits: homohexamer [Escherichia coli]; trimer (3 * 32000, SDS-PAGE) [Homo sapiens]
Application: medicine (the enzyme is a potential target for the treatment of some malignant T-cell proliferative cancers including lymphoma and leukemia, and some specific immunological diseases. The enzyme serves as a target for the treatment of a wide range of parasitic infectious diseases, including malaria and schistosomal) [Homo sapiens]
Names used: PNP [Mesomycoplasma hyorhinis, Schistosoma mansoni, Homo sapiens, Escherichia coli, Bos taurus, Cellulomonas sp., Mycobacterium tuberculosis, Plasmodium falciparum, Toxoplasma gondii]; purine nucleoside phosphorylase [Mesomycoplasma hyorhinis, Schistosoma mansoni, Homo sapiens, Escherichia coli, Bos taurus, Cellulomonas sp., Mycobacterium tuberculosis, Plasmodium falciparum, Toxoplasma gondii]

Zheng, P.; Wang, X.; Tang, R.; Cui, Y.; Yuan, X.; Li, Y. An efficient strategy for quickly determining adenosine deaminase and purine nucleoside phosphorylase kinetics and screening their inhibitors (2025), Int. J. Biol. Macromol., 321, 146545.
Organisms: Escherichia coli
Natural substrates and products: inosine + phosphate -> hypoxanthine + alpha-D-ribose 1-phosphate
Inhibitors (-): not inhibited by protocatechuic acid; naringin; quercetin; salvianic acid A
Ki: 0.01755 mM for salvianic acid A (at pH 7.4 and 37°C); 0.15253 mM for naringin (at pH 7.4 and 37°C); 0.4532 mM for quercetin (at pH 7.4 and 37°C)
KM: 0.39 mM for Inosine (at pH 7.4 and 37°C)
Names used: PNP; purine nucleoside phosphorylase

Cardoso, F.J.B.; Xavier, L.P.; Santos, A.V.; Pereira, H.D.; Santos, L.D.S.; Molfetta, F.A. Identification of potential inhibitors of Schistosoma mansoni purine nucleoside phosphorylase from neolignan compounds using molecular modelling approaches (2022), J. Biomol. Struct. Dyn., 40, 8248-8260.
Organisms: Schistosoma mansoni
Protein: Q9BMI9
Natural substrates and products: purine ribonucleoside + phosphate -> purine + alpha-D-ribose 1-phosphate
Inhibitors (-): 1-(2,4-dimethoxyphenyl)-2-phenoxyethan-1-one; 1-(2H-1,3-benzodioxol-5-yl)-2-(phenylsulfanyl)propan-1-one; 1-(3,4-dihydroxyphenyl)-2-[[4-(methoxymethyl)pyridin-2-yl]sulfanyl]ethan-1-one; 1-(3,4-dimethoxyphenyl)-2-[(2-methylphenyl)sulfanyl]propan-1-one; 1-(4-tert-butoxyphenyl)-2-phenoxyethan-1-one; 2-(3,4-dibromophenoxy)-1-(2,5-dihydroxyphenyl)ethan-1-one; 2-(3,4-dimethylphenoxy)-1-(3-methoxyphenyl)ethan-1-one; 2-(3,4-dimethylphenoxy)-1-(4-methoxyphenyl)ethan-1-one; 2-(4-acetylphenoxy)-1-(3,4-dimethylphenyl)ethenone (90.85% residual activity at 0.007 mM); 2-(4-acetylphenoxy)-1-(4-methoxyphenyl) ethenone (91.83% residual activity at 0.007 mM); hypoxanthine
Purification: high-performance liquid chromatography, maltose binding protein-Trap HP amylose column chromatography, and Mono STM 10/100 GL ion exchange column chromatography
Names used: PNP; purine nucleoside phosphorylase

Skacel, J.; Djukic, S.; Baszczynski, O.; Kalcic, F.; Bilek, T.; Chalupsky, K.; Kozak, J.; Dvorakova, A.; Tloutova, E.; Kralova, Z.; midkova, M.; Voldrich, J.; Rumlova, M.; Pachl, P.; Brynda, J.; Vuckova, T.; Fabry, M.; Snael, J.; Pichova, I.; Rezacova, P.; Mertlikova-Kaiserova, H.; Janeba, Z. Design, synthesis, biological evaluation, and crystallographic study of novel purine nucleoside phosphorylase inhibitors (2023), J. Med. Chem., 66, 6652-6681.
Organisms: Homo sapiens, Mycobacterium tuberculosis, Mycobacterium tuberculosis H37Rv
Protein: PNP (P00491) [Homo sapiens]
Natural substrates and products: purine 2'-deoxyribonucleoside + phosphate -> purine + 2-deoxy-alpha-D-ribose 1-phosphate [Homo sapiens, Mycobacterium tuberculosis, Mycobacterium tuberculosis H37Rv]; purine ribonucleoside + phosphate -> purine + alpha-D-ribose 1-phosphate [Homo sapiens, Mycobacterium tuberculosis, Mycobacterium tuberculosis H37Rv]
Substrates and products: inosine + phosphate -> hypoxanthine + alpha-D-ribose 1-phosphate [Homo sapiens, Mycobacterium tuberculosis, Mycobacterium tuberculosis H37Rv]
Inhibitors (-): 7-(((2-bromo)phenyl)thio)-3,5-dihydro-4H-pyrrolo[3,2-d]-pyrimidin-4-one [Homo sapiens, Mycobacterium tuberculosis]; 7-(((2-hydroxymethyl)phenyl)thio)-3,5-dihydro-4H-pyrrolo[3,2-d]pyrimidin-4-one [Homo sapiens, Mycobacterium tuberculosis]; 7-((2-((bis(((S)-1-(isopropoxycarbonyl)ethyl)amino)phosphoryl)-methoxy)phenyl)thio)-3,5-dihydro-4H-pyrrolo[3,2-d]pyrimidin-4-one [Homo sapiens, Mycobacterium tuberculosis]; 7-((2-hydroxyphenyl)thio)-3,5-dihydro-4H-pyrrolo[3,2-d]-pyrimidin-4-one [Homo sapiens, Mycobacterium tuberculosis]; 7-((2-methylphenyl)thio)-3,5-dihydro-4H-pyrrolo[3,2-d]-pyrimidin-4-one [Homo sapiens, Mycobacterium tuberculosis]; 7-((3-bromophenyl)thio)-3,5-dihydro-4H-pyrrolo[3,2-d]-pyrimidin-4-one [Homo sapiens, Mycobacterium tuberculosis]; 7-(phenylthio)-3,5-dihydro-4H-pyrrolo[3,2-d]pyrimidin-4-one [Homo sapiens, Mycobacterium tuberculosis]; 8-amino-9-(2-thienylmethyl)guanine (PD 119229) [Homo sapiens, Mycobacterium tuberculosis]; disodium (2-[2-[(4-oxo-4,5-dihydro-3H-pyrrolo[3,2-d]pyrimidin-7-yl)sulfanyl]ethoxy]ethyl)phosphonate [Homo sapiens, Mycobacterium tuberculosis]; disodium ([2-methoxy-6-[(4-oxo-4,5-dihydro-3H-pyrrolo[3,2-d]pyrimidin-7-yl)sulfanyl]phenoxy]methyl)phosphonate [Homo sapiens, Mycobacterium tuberculosis]; disodium ([2-[(4-oxo-4,5-dihydro-3H-pyrrolo[3,2-d]pyrimidin-7-yl)sulfanyl]ethoxy]methyl)phosphonate [Homo sapiens, Mycobacterium tuberculosis]; disodium ([2-[(4-oxo-4,5-dihydro-3H-pyrrolo[3,2-d]pyrimidin-7-yl)sulfanyl]phenoxy]methyl)phosphonate [Homo sapiens, Mycobacterium tuberculosis]; disodium ([2-[(4-oxo-4,5-dihydro-3H-pyrrolo[3,2-d]pyrimidin-7-yl)sulfanyl]phenyl]methyl)phosphonate [Homo sapiens, Mycobacterium tuberculosis]; disodium ([4-fluoro-2-[(4-oxo-4,5-dihydro-3H-pyrrolo[3,2-d]pyrimidin-7-yl)sulfanyl]phenoxy]methyl)phosphonate [Homo sapiens, Mycobacterium tuberculosis]; disodium [(E)-2-[2-[(4-oxo-4,5-dihydro-3H-pyrrolo[3,2-d]pyrimidin-7-yl)sulfanyl]phenyl]ethenyl]phosphonate [Homo sapiens, Mycobacterium tuberculosis]; disodium [(Z)-2-[2-hydroxy-6-[(4-oxo-4,5-dihydro-3H-pyrrolo[3,2-d]pyrimidin-7-yl)sulfanyl]phenyl]ethenyl]phosphonate [Homo sapiens, Mycobacterium tuberculosis]; disodium [(Z)-2-[2-methoxy-6-[(4-oxo-4,5-dihydro-3H-pyrrolo[3,2-d]pyrimidin-7-yl)sulfanyl]phenyl]ethenyl]phosphonate [Homo sapiens, Mycobacterium tuberculosis]; disodium [(Z)-2-[2-[(4-oxo-4,5-dihydro-3H-pyrrolo[3,2-d]pyrimidin-7-yl)sulfanyl]-4-(pentafluorophenoxy)phenyl]ethenyl]phosphonate [Homo sapiens, Mycobacterium tuberculosis]; disodium [(Z)-2-[2-[(4-oxo-4,5-dihydro-3H-pyrrolo[3,2-d]pyrimidin-7-yl)sulfanyl]-4-[(pentafluorophenyl)methoxy]phenyl]ethenyl]phosphonate [Homo sapiens, Mycobacterium tuberculosis]; disodium [(Z)-2-[2-[(4-oxo-4,5-dihydro-3H-pyrrolo[3,2-d]pyrimidin-7-yl)sulfanyl]-4-[(propan-2-yl)oxy]phenyl]ethenyl]phosphonate [Homo sapiens, Mycobacterium tuberculosis]; disodium [(Z)-2-[2-[(4-oxo-4,5-dihydro-3H-pyrrolo[3,2-d]pyrimidin-7-yl)sulfanyl]-5-(pentafluorophenoxy)phenyl]ethenyl]phosphonate [Homo sapiens, Mycobacterium tuberculosis]; disodium [(Z)-2-[2-[(4-oxo-4,5-dihydro-3H-pyrrolo[3,2-d]pyrimidin-7-yl)sulfanyl]-5-[(pentafluorophenyl)methoxy]phenyl]ethenyl]phosphonate [Homo sapiens, Mycobacterium tuberculosis]; disodium [(Z)-2-[2-[(4-oxo-4,5-dihydro-3H-pyrrolo[3,2-d]pyrimidin-7-yl)sulfanyl]-5-[(propan-2-yl)oxy]phenyl]ethenyl]phosphonate [Homo sapiens, Mycobacterium tuberculosis]; disodium [(Z)-2-[2-[(4-oxo-4,5-dihydro-3H-pyrrolo[3,2-d]pyrimidin-7-yl)sulfanyl]-6-(pentafluorophenoxy)phenyl]ethenyl]phosphonate [Homo sapiens, Mycobacterium tuberculosis]; disodium [(Z)-2-[2-[(4-oxo-4,5-dihydro-3H-pyrrolo[3,2-d]pyrimidin-7-yl)sulfanyl]-6-[(pentafluorophenyl)methoxy]phenyl]ethenyl]phosphonate [Homo sapiens, Mycobacterium tuberculosis]; disodium [(Z)-2-[2-[(4-oxo-4,5-dihydro-3H-pyrrolo[3,2-d]pyrimidin-7-yl)sulfanyl]-6-[(propan-2-yl)oxy]phenyl]ethenyl]phosphonate [Homo sapiens, Mycobacterium tuberculosis]; disodium [(Z)-2-[4-bromo-2-[(4-oxo-4,5-dihydro-3H-pyrrolo[3,2-d]pyrimidin-7-yl)sulfanyl]phenyl]ethenyl]phosphonate [Homo sapiens, Mycobacterium tuberculosis]
Inhibitors (-): disodium [(Z)-2-[4-hydroxy-2-[(4-oxo-4,5-dihydro-3H-pyrrolo[3,2-d]pyrimidin-7-yl)sulfanyl]phenyl]ethenyl]phosphonate [Homo sapiens, Mycobacterium tuberculosis]; disodium [(Z)-2-[4-methoxy-2-[(4-oxo-4,5-dihydro-3H-pyrrolo[3,2-d]pyrimidin-7-yl)sulfanyl]phenyl]ethenyl]phosphonate [Homo sapiens, Mycobacterium tuberculosis]; disodium [(Z)-2-[5-bromo-2-[(4-oxo-4,5-dihydro-3H-pyrrolo[3,2-d]pyrimidin-7-yl)sulfanyl]phenyl]ethenyl]phosphonate [Homo sapiens, Mycobacterium tuberculosis]; disodium [(Z)-2-[5-hydroxy-2-[(4-oxo-4,5-dihydro-3H-pyrrolo[3,2-d]pyrimidin-7-yl)sulfanyl]phenyl]ethenyl]phosphonate [Homo sapiens, Mycobacterium tuberculosis]; disodium [(Z)-2-[5-methoxy-2-[(4-oxo-4,5-dihydro-3H-pyrrolo[3,2-d]pyrimidin-7-yl)sulfanyl]phenyl]ethenyl]phosphonate [Homo sapiens, Mycobacterium tuberculosis]; disodium [([2-[(4-oxo-4,5-dihydro-3H-pyrrolo[3,2-d]pyrimidin-7-yl)sulfanyl]phenyl]methoxy)methyl]phosphonate [Homo sapiens, Mycobacterium tuberculosis]; disodium [3-[(4-oxo-4,5-dihydro-3H-pyrrolo[3,2-d]pyrimidin-7-yl)sulfanyl]phenyl]phosphonate [Homo sapiens, Mycobacterium tuberculosis]; formycin B [Homo sapiens, Mycobacterium tuberculosis]; forodesine (immucillin H) [Homo sapiens, Mycobacterium tuberculosis]; peldesine (BCX-34) [Homo sapiens, Mycobacterium tuberculosis]; propan-2-yl N-[([2-[(4-oxo-4,5-dihydro-3H-pyrrolo[3,2-d]pyrimidin-7-yl)sulfanyl]phenoxy]methyl)(phenoxy)phosphoryl]-L-alaninate [Homo sapiens, Mycobacterium tuberculosis]; propan-2-yl N-[([2-[(4-oxo-4,5-dihydro-3H-pyrrolo[3,2-d]pyrimidin-7-yl)sulfanyl]phenoxy]methyl)(phenoxy)phosphoryl]-L-phenylalaninate [Homo sapiens, Mycobacterium tuberculosis]; propan-2-yl N-[([2-[(4-oxo-4,5-dihydro-3H-pyrrolo[3,2-d]pyrimidin-7-yl)sulfanyl]phenoxy]methyl)([(2S)-1-oxo-1-[(propan-2-yl)oxy]propan-2-yl]amino)phosphoryl]-L-phenylalaninate [Homo sapiens, Mycobacterium tuberculosis]